Covalent Binding, Protein leads to Increase, Allergic Respiratory Hypersensitivity Response
Key event relationship 2650, AOP-Wiki
Upstream event: Covalent Binding, Protein
Downstream event: Increase, Allergic Respiratory Hypersensitivity Response

Taxa (evidence): human (high)
Life stages: All life stages (high)
Sex: Unspecific (high)

Part of:
- Covalent Binding, Protein, leading to Increase, Allergic Respiratory Hypersensitivity Response (AOP 39)

Description:
Consistent epidemiologic evidence shows that allergic respiratory hypersensitivity is caused by exposure to electophilic low molecular weight chemicals, which are too small to activate the immune system without first generating hapten-protein conjugates.

Weight of evidence:
The ability of certain chemicals to cause allergic respiratory hypersensitivity (respiratory sensitization) is a chemical health hazard, that has high levels of morbidity in occupational settings that has been known sin. (Kimber et al., 2011; Kimber et al., 2018).

Quantitative understanding:
Frequency of exposures to toluene diisocyanate exceeding 3 ppb in the time-weighted average (8 hrs, TWA-8) without respiratory protection were found to be associated with incidence. In this study, TWA-8 values above 3 ppb were indicative of peak exposure events, i.e. spills. (Plehiers et al., 2020a and 2020b) This is consistent with a prior report by (Collins et al., 2017) which found a significant link between peak exposure and asthma incidence.

Response-response relationship:
Mounting evidence supports a threshhold relationship between hapten exposure and airway hypersensitivity. While average exposures to toluene diisocyanate have decreased significantly from the 1970s and 1980s, asthma incidence rates have stayed the same. A pair of studies (Plehiers et al., 2020a and 2020b) found that gross cumulative exposure does not correlate with asthma incidence. Instead, frequency of unprotected exposurse over a certain threshold was positively associated with incidence. A recent review highlighted the evidence that sensitization is threshold-based, but noted practical difficulties in definining accurate numerical threshold exposure values (Cochrane, SA et al., 2015).

Time scale:
The rapid onset of symptoms (within 1 hour and often within minutes of chemical exposure) of respiratory allergic symptoms in sensitized individuals is indicative of an antibody-mediated (type I hypersensitivity) mechanism.

References:
Cochrane SA, Arts JHE, Ehnes C, et al. 2015. Thresholds in chemical respiratory sensitisation. Toxicology. 333:179-194.
Kimber I, Basketter DA, Gerberick GF, Ryan CA, Dearman RJ. 2011. Chemical allergy: translating biology into hazard characterization. Toxicol Sci. 120 Suppl 1:S238-S268.
Kimber I, Poole A, Basketter DA. 2018. Skin and respiratory chemical allergy: confluence and divergence in a hybrid adverse outcome pathway. Toxicol Res (Camb). 2018;7(4):586-605.
PLEHIERS, P. M., CHAPPELLE, A. H. & SPENCE, M. W. 2020a. Practical learnings from an epidemiology study on TDI-related occupational asthma: Part I-Cumulative exposure is not a good indicator of risk. Toxicol Ind Health, 36, 876-884.
PLEHIERS, P. M., CHAPPELLE, A. H. & SPENCE, M. W. 2020b. Practical learnings from an epidemiology study on TDI-related occupational asthma: Part II-Exposure without respiratory protection to TWA-8 values indicative of peak events is a good indicator of risk. Toxicol Ind Health, 36, 885-891.